Pathway: malonyl-CoA biosynthesis
Organism: Dechloromonas aromatica (strain RCB)

Class: Lipid metabolism

Sub-pathway: malonyl-CoA from acetyl-CoA
Step 1 of 1: Acetyl-coenzyme A carboxylase carboxyl transferase subunit alpha, gene accA (Daro_0844), UniProt Q47HT1, EC 2.1.3.15
  N(6)-carboxybiotinyl-L-lysyl-[protein] + acetyl-CoA = N(6)-biotinyl-L-lysyl-[protein] + malonyl-CoA [RHEA:54728]
  Location: Cytoplasm
  Evidence for the pathway: by sequence model
Step 1 of 1: Acetyl-coenzyme A carboxylase carboxyl transferase subunit beta, gene accD (Daro_0872), UniProt Q47HQ3, EC 2.1.3.15
  N(6)-carboxybiotinyl-L-lysyl-[protein] + acetyl-CoA = N(6)-biotinyl-L-lysyl-[protein] + malonyl-CoA [RHEA:54728]
  Cofactors: Zn(2+)
  Location: Cytoplasm
  Evidence for the pathway: by sequence model
